AMP biosynthesis via de novo pathway in Caenorhabditis elegans

Class: Purine metabolism

Sub-pathway: AMP from IMP
Step 1 of 2: Adenylosuccinate synthetase, gene adss-1, UniProt P91134, EC 6.3.4.4
  IMP + L-aspartate + GTP = N(6)-(1,2-dicarboxyethyl)-AMP + GDP + phosphate + 2 H(+) [RHEA:15753]
  Cofactors: Mg(2+)
  Location: Cytoplasm
  Evidence for the pathway: by sequence model
Step 2 of 2: Adenylosuccinate lyase, gene adsl-1, UniProt Q21774, EC 4.3.2.2
  N(6)-(1,2-dicarboxyethyl)-AMP = fumarate + AMP [RHEA:16853]
  (2S)-2-[5-amino-1-(5-phospho-beta-D-ribosyl)imidazole-4-carboxamido]succinate = 5-amino-1-(5-phospho-beta-D-ribosyl)imidazole-4-carboxamide + fumarate [RHEA:23920]
  Function: Catalyzes two non-sequential steps in de novo AMP synthesis: converts (S)-2-(5-amino-1-(5-phospho-D-ribosyl)imidazole-4-carboxamido)succinate (SAICAR) to fumarate plus 5-amino-1-(5-phospho-D-ribosyl)imidazole-4-carboxamide, and thereby also contributes to de novo IMP synthesis, and converts succinyladenosine monophosphate (SAMP) to AMP and fumarate.
